Reaction: dihydrotestosterone:NAD+ 17-oxidoreductase
KEGG reaction R13221

Equation
5alpha-Androstane-3,17-dione + NADH + H+ <=> Dihydrotestosterone + NAD+

Compounds
  NAD+ (C00003, C21H28N7O14P2)
  NADH (C00004, C21H29N7O14P2)
  H+ (C00080, H)
  5alpha-Androstane-3,17-dione (C00674, C19H28O2)
  Dihydrotestosterone (C03917, C19H30O2)

Substrate-product pairs
  5alpha-Androstane-3,17-dione / Dihydrotestosterone (RC00127)

Pathways
  Steroid hormone biosynthesis (map00140)
  Metabolic pathways (map01100)

Enzymes
  3(or 17)beta-hydroxysteroid dehydrogenase (EC 1.1.1.51)

Orthologs
  aldo-keto reductase family 1 member C3 (AKR1C3, K04119): human AKR1C8, AKR1C3

References
  Rizner TL and Penning TM. Role of aldo-keto reductase family 1 (AKR1) enzymes in human steroid metabolism. Steroids 79:49-63 (2014) PMID:24189185
